Pseudomonas aeruginosa A-band lipopolysaccharide (cpd17056) in ModelSEED biochemistry

formula C189H341N8O127P9, charge 0

Formed in:
- H2O [inside] + ATP [inside] + Pseudomonas aeruginosa A-band lipopolysaccharide [inside] => ADP [inside] + Phosphate [inside] + H+ [inside] + Pseudomonas aeruginosa A-band lipopolysaccharide [outside] (rxn13875)
- Pseudomonas aeruginosa LPS core+KDO2-lipidA + Rha-(a1,2)-Rha-(a1,3)-Rha-(a1,3)-Rha-(a1,3)-N-acetylglucosamine pyrophosphorylundecaprenol <=> Bactoprenyl diphosphate + Pseudomonas aeruginosa A-band lipopolysaccharide (rxn13876)